ammonium ferrous sulfate
Rattus norvegicus, Comparative Toxicogenomics Database, MeSH C038178

Effects on cell and tissue processes:
- [ammonium ferrous sulfate co-treated with Ascorbic Acid] affects lipid catabolic process, in Liver, Mitochondria (PMID 24026541)
- [[ammonium ferrous sulfate co-treated with Ascorbic Acid] affects lipid catabolic process] which results in increased abundance of Thiobarbituric Acid Reactive Substances, in Liver, Mitochondria (PMID 24026541)
- [ammonium ferrous sulfate co-treated with Ascorbic Acid] results in increased lipid catabolic process, in Liver (PMID 28709945)
- hydroquinone inhibits the reaction [[[ammonium ferrous sulfate co-treated with Ascorbic Acid] affects lipid catabolic process] which results in increased abundance of Thiobarbituric Acid Reactive Substances], in Liver, Mitochondria (PMID 24026541)
- punicalagin inhibits the reaction [[ammonium ferrous sulfate co-treated with Ascorbic Acid] results in increased lipid catabolic process], in Liver (PMID 28709945)
- Quercetin inhibits the reaction [[[ammonium ferrous sulfate co-treated with Ascorbic Acid] affects lipid catabolic process] which results in increased abundance of Thiobarbituric Acid Reactive Substances], in Liver, Mitochondria (PMID 24026541)
- robustaside B inhibits the reaction [[[ammonium ferrous sulfate co-treated with Ascorbic Acid] affects lipid catabolic process] which results in increased abundance of Thiobarbituric Acid Reactive Substances], in Liver, Mitochondria (PMID 24026541)
- 1,10-phenanthroline promotes the reaction [[Flavin Mononucleotide co-treated with Sodium Chloride co-treated with Edetic Acid co-treated with ammonium ferrous sulfate co-treated with NADP metabolite co-treated with Enzymes and Coenzymes] results in increased lipid oxidation] (PMID 106178)
- 1,10-phenanthroline promotes the reaction [[[Flavin Mononucleotide co-treated with Sodium Chloride co-treated with Edetic Acid co-treated with ammonium ferrous sulfate co-treated with NADP metabolite co-treated with Enzymes and Coenzymes] results in increased lipid oxidation] which results in increased abundance of Malondialdehyde] (PMID 106178)
- 2,2'-Dipyridyl promotes the reaction [[Flavin Mononucleotide co-treated with Sodium Chloride co-treated with Edetic Acid co-treated with ammonium ferrous sulfate co-treated with NADP metabolite co-treated with Enzymes and Coenzymes] results in increased lipid oxidation] (PMID 106178)
- 2,2'-Dipyridyl promotes the reaction [[[Flavin Mononucleotide co-treated with Sodium Chloride co-treated with Edetic Acid co-treated with ammonium ferrous sulfate co-treated with NADP metabolite co-treated with Enzymes and Coenzymes] results in increased lipid oxidation] which results in increased abundance of Malondialdehyde] (PMID 106178)
- 4-aminophenol inhibits the reaction [[Flavin Mononucleotide co-treated with Sodium Chloride co-treated with Edetic Acid co-treated with ammonium ferrous sulfate co-treated with NADP metabolite co-treated with Enzymes and Coenzymes] results in increased lipid oxidation] (PMID 106178)
- 4-aminophenol inhibits the reaction [[[Flavin Mononucleotide co-treated with Sodium Chloride co-treated with Edetic Acid co-treated with ammonium ferrous sulfate co-treated with NADP metabolite co-treated with Enzymes and Coenzymes] results in increased lipid oxidation] which results in increased abundance of Malondialdehyde] (PMID 106178)
- alpha-Tocopherol inhibits the reaction [[Flavin Mononucleotide co-treated with Sodium Chloride co-treated with Edetic Acid co-treated with ammonium ferrous sulfate co-treated with NADP metabolite co-treated with Enzymes and Coenzymes] results in increased lipid oxidation] (PMID 106178)
- alpha-Tocopherol inhibits the reaction [[[Flavin Mononucleotide co-treated with Sodium Chloride co-treated with Edetic Acid co-treated with ammonium ferrous sulfate co-treated with NADP metabolite co-treated with Enzymes and Coenzymes] results in increased lipid oxidation] which results in increased abundance of Malondialdehyde] (PMID 106178)
- Aminopyrine inhibits the reaction [[Flavin Mononucleotide co-treated with Sodium Chloride co-treated with Edetic Acid co-treated with ammonium ferrous sulfate co-treated with NADP metabolite co-treated with Enzymes and Coenzymes] results in increased lipid oxidation] (PMID 106178)
- Aminopyrine inhibits the reaction [[[Flavin Mononucleotide co-treated with Sodium Chloride co-treated with Edetic Acid co-treated with ammonium ferrous sulfate co-treated with NADP metabolite co-treated with Enzymes and Coenzymes] results in increased lipid oxidation] which results in increased abundance of Malondialdehyde] (PMID 106178)
- aniline inhibits the reaction [[Flavin Mononucleotide co-treated with Sodium Chloride co-treated with Edetic Acid co-treated with ammonium ferrous sulfate co-treated with NADP metabolite co-treated with Enzymes and Coenzymes] results in increased lipid oxidation] (PMID 106178)
- aniline inhibits the reaction [[[Flavin Mononucleotide co-treated with Sodium Chloride co-treated with Edetic Acid co-treated with ammonium ferrous sulfate co-treated with NADP metabolite co-treated with Enzymes and Coenzymes] results in increased lipid oxidation] which results in increased abundance of Malondialdehyde] (PMID 106178)
- Benzphetamine inhibits the reaction [[Flavin Mononucleotide co-treated with Sodium Chloride co-treated with Edetic Acid co-treated with ammonium ferrous sulfate co-treated with NADP metabolite co-treated with Enzymes and Coenzymes] results in increased lipid oxidation] (PMID 106178)
- Benzphetamine inhibits the reaction [[[Flavin Mononucleotide co-treated with Sodium Chloride co-treated with Edetic Acid co-treated with ammonium ferrous sulfate co-treated with NADP metabolite co-treated with Enzymes and Coenzymes] results in increased lipid oxidation] which results in increased abundance of Malondialdehyde] (PMID 106178)
- Cadmium Chloride inhibits the reaction [[Flavin Mononucleotide co-treated with Sodium Chloride co-treated with Edetic Acid co-treated with ammonium ferrous sulfate co-treated with NADP metabolite co-treated with Enzymes and Coenzymes] results in increased lipid oxidation] (PMID 106178)
- Cadmium Chloride inhibits the reaction [[[Flavin Mononucleotide co-treated with Sodium Chloride co-treated with Edetic Acid co-treated with ammonium ferrous sulfate co-treated with NADP metabolite co-treated with Enzymes and Coenzymes] results in increased lipid oxidation] which results in increased abundance of Malondialdehyde] (PMID 106178)
- Calcium Chloride inhibits the reaction [[Flavin Mononucleotide co-treated with Sodium Chloride co-treated with Edetic Acid co-treated with ammonium ferrous sulfate co-treated with NADP metabolite co-treated with Enzymes and Coenzymes] results in increased lipid oxidation] (PMID 106178)
- Calcium Chloride inhibits the reaction [[[Flavin Mononucleotide co-treated with Sodium Chloride co-treated with Edetic Acid co-treated with ammonium ferrous sulfate co-treated with NADP metabolite co-treated with Enzymes and Coenzymes] results in increased lipid oxidation] which results in increased abundance of Malondialdehyde] (PMID 106178)
- calomel inhibits the reaction [[Flavin Mononucleotide co-treated with Sodium Chloride co-treated with Edetic Acid co-treated with ammonium ferrous sulfate co-treated with NADP metabolite co-treated with Enzymes and Coenzymes] results in increased lipid oxidation] (PMID 106178)
- calomel inhibits the reaction [[[Flavin Mononucleotide co-treated with Sodium Chloride co-treated with Edetic Acid co-treated with ammonium ferrous sulfate co-treated with NADP metabolite co-treated with Enzymes and Coenzymes] results in increased lipid oxidation] which results in increased abundance of Malondialdehyde] (PMID 106178)
- catechol inhibits the reaction [[Flavin Mononucleotide co-treated with Sodium Chloride co-treated with Edetic Acid co-treated with ammonium ferrous sulfate co-treated with NADP metabolite co-treated with Enzymes and Coenzymes] results in increased lipid oxidation] (PMID 106178)
- catechol inhibits the reaction [[[Flavin Mononucleotide co-treated with Sodium Chloride co-treated with Edetic Acid co-treated with ammonium ferrous sulfate co-treated with NADP metabolite co-treated with Enzymes and Coenzymes] results in increased lipid oxidation] which results in increased abundance of Malondialdehyde] (PMID 106178)
- cobaltous chloride inhibits the reaction [[Flavin Mononucleotide co-treated with Sodium Chloride co-treated with Edetic Acid co-treated with ammonium ferrous sulfate co-treated with NADP metabolite co-treated with Enzymes and Coenzymes] results in increased lipid oxidation] (PMID 106178)
- cobaltous chloride inhibits the reaction [[[Flavin Mononucleotide co-treated with Sodium Chloride co-treated with Edetic Acid co-treated with ammonium ferrous sulfate co-treated with NADP metabolite co-treated with Enzymes and Coenzymes] results in increased lipid oxidation] which results in increased abundance of Malondialdehyde] (PMID 106178)
- cupric chloride inhibits the reaction [[Flavin Mononucleotide co-treated with Sodium Chloride co-treated with Edetic Acid co-treated with ammonium ferrous sulfate co-treated with NADP metabolite co-treated with Enzymes and Coenzymes] results in increased lipid oxidation] (PMID 106178)
- cupric chloride inhibits the reaction [[[Flavin Mononucleotide co-treated with Sodium Chloride co-treated with Edetic Acid co-treated with ammonium ferrous sulfate co-treated with NADP metabolite co-treated with Enzymes and Coenzymes] results in increased lipid oxidation] which results in increased abundance of Malondialdehyde] (PMID 106178)
- Dithiothreitol inhibits the reaction [[Flavin Mononucleotide co-treated with Sodium Chloride co-treated with Edetic Acid co-treated with ammonium ferrous sulfate co-treated with NADP metabolite co-treated with Enzymes and Coenzymes] results in increased lipid oxidation] (PMID 106178)
- Dithiothreitol inhibits the reaction [[[Flavin Mononucleotide co-treated with Sodium Chloride co-treated with Edetic Acid co-treated with ammonium ferrous sulfate co-treated with NADP metabolite co-treated with Enzymes and Coenzymes] results in increased lipid oxidation] which results in increased abundance of Malondialdehyde] (PMID 106178)
- [Flavin Mononucleotide co-treated with Sodium Chloride co-treated with Edetic Acid co-treated with ammonium ferrous sulfate co-treated with NADP metabolite co-treated with Enzymes and Coenzymes] results in increased lipid oxidation (PMID 106178)
- [[Flavin Mononucleotide co-treated with Sodium Chloride co-treated with Edetic Acid co-treated with ammonium ferrous sulfate co-treated with NADP metabolite co-treated with Enzymes and Coenzymes] results in increased lipid oxidation] which results in increased abundance of Malondialdehyde (PMID 106178)
- Imipramine inhibits the reaction [[Flavin Mononucleotide co-treated with Sodium Chloride co-treated with Edetic Acid co-treated with ammonium ferrous sulfate co-treated with NADP metabolite co-treated with Enzymes and Coenzymes] results in increased lipid oxidation] (PMID 106178)
- Imipramine inhibits the reaction [[[Flavin Mononucleotide co-treated with Sodium Chloride co-treated with Edetic Acid co-treated with ammonium ferrous sulfate co-treated with NADP metabolite co-treated with Enzymes and Coenzymes] results in increased lipid oxidation] which results in increased abundance of Malondialdehyde] (PMID 106178)
- manganese chloride inhibits the reaction [[Flavin Mononucleotide co-treated with Sodium Chloride co-treated with Edetic Acid co-treated with ammonium ferrous sulfate co-treated with NADP metabolite co-treated with Enzymes and Coenzymes] results in increased lipid oxidation] (PMID 106178)
- manganese chloride inhibits the reaction [[[Flavin Mononucleotide co-treated with Sodium Chloride co-treated with Edetic Acid co-treated with ammonium ferrous sulfate co-treated with NADP metabolite co-treated with Enzymes and Coenzymes] results in increased lipid oxidation] which results in increased abundance of Malondialdehyde] (PMID 106178)
- Mercuric Chloride inhibits the reaction [[Flavin Mononucleotide co-treated with Sodium Chloride co-treated with Edetic Acid co-treated with ammonium ferrous sulfate co-treated with NADP metabolite co-treated with Enzymes and Coenzymes] results in increased lipid oxidation] (PMID 106178)
- Mercuric Chloride inhibits the reaction [[[Flavin Mononucleotide co-treated with Sodium Chloride co-treated with Edetic Acid co-treated with ammonium ferrous sulfate co-treated with NADP metabolite co-treated with Enzymes and Coenzymes] results in increased lipid oxidation] which results in increased abundance of Malondialdehyde] (PMID 106178)
- methylaniline inhibits the reaction [[Flavin Mononucleotide co-treated with Sodium Chloride co-treated with Edetic Acid co-treated with ammonium ferrous sulfate co-treated with NADP metabolite co-treated with Enzymes and Coenzymes] results in increased lipid oxidation] (PMID 106178)
- methylaniline inhibits the reaction [[[Flavin Mononucleotide co-treated with Sodium Chloride co-treated with Edetic Acid co-treated with ammonium ferrous sulfate co-treated with NADP metabolite co-treated with Enzymes and Coenzymes] results in increased lipid oxidation] which results in increased abundance of Malondialdehyde] (PMID 106178)
- NADP inhibits the reaction [[Flavin Mononucleotide co-treated with Sodium Chloride co-treated with Edetic Acid co-treated with ammonium ferrous sulfate co-treated with NADP metabolite co-treated with Enzymes and Coenzymes] results in increased lipid oxidation] (PMID 106178)
- NADP inhibits the reaction [[[Flavin Mononucleotide co-treated with Sodium Chloride co-treated with Edetic Acid co-treated with ammonium ferrous sulfate co-treated with NADP metabolite co-treated with Enzymes and Coenzymes] results in increased lipid oxidation] which results in increased abundance of Malondialdehyde] (PMID 106178)
- p-Chloromercuribenzoic Acid inhibits the reaction [[Flavin Mononucleotide co-treated with Sodium Chloride co-treated with Edetic Acid co-treated with ammonium ferrous sulfate co-treated with NADP metabolite co-treated with Enzymes and Coenzymes] results in increased lipid oxidation] (PMID 106178)
- p-Chloromercuribenzoic Acid inhibits the reaction [[[Flavin Mononucleotide co-treated with Sodium Chloride co-treated with Edetic Acid co-treated with ammonium ferrous sulfate co-treated with NADP metabolite co-treated with Enzymes and Coenzymes] results in increased lipid oxidation] which results in increased abundance of Malondialdehyde] (PMID 106178)
- Proadifen inhibits the reaction [[Flavin Mononucleotide co-treated with Sodium Chloride co-treated with Edetic Acid co-treated with ammonium ferrous sulfate co-treated with NADP metabolite co-treated with Enzymes and Coenzymes] results in increased lipid oxidation] (PMID 106178)
- Proadifen inhibits the reaction [[[Flavin Mononucleotide co-treated with Sodium Chloride co-treated with Edetic Acid co-treated with ammonium ferrous sulfate co-treated with NADP metabolite co-treated with Enzymes and Coenzymes] results in increased lipid oxidation] which results in increased abundance of Malondialdehyde] (PMID 106178)
- stannous sulfate inhibits the reaction [[Flavin Mononucleotide co-treated with Sodium Chloride co-treated with Edetic Acid co-treated with ammonium ferrous sulfate co-treated with NADP metabolite co-treated with Enzymes and Coenzymes] results in increased lipid oxidation] (PMID 106178)
- stannous sulfate inhibits the reaction [[[Flavin Mononucleotide co-treated with Sodium Chloride co-treated with Edetic Acid co-treated with ammonium ferrous sulfate co-treated with NADP metabolite co-treated with Enzymes and Coenzymes] results in increased lipid oxidation] which results in increased abundance of Malondialdehyde] (PMID 106178)
- Thymol inhibits the reaction [[Flavin Mononucleotide co-treated with Sodium Chloride co-treated with Edetic Acid co-treated with ammonium ferrous sulfate co-treated with NADP metabolite co-treated with Enzymes and Coenzymes] results in increased lipid oxidation] (PMID 106178)
- Thymol inhibits the reaction [[[Flavin Mononucleotide co-treated with Sodium Chloride co-treated with Edetic Acid co-treated with ammonium ferrous sulfate co-treated with NADP metabolite co-treated with Enzymes and Coenzymes] results in increased lipid oxidation] which results in increased abundance of Malondialdehyde] (PMID 106178)
- Uranyl Nitrate inhibits the reaction [[Flavin Mononucleotide co-treated with Sodium Chloride co-treated with Edetic Acid co-treated with ammonium ferrous sulfate co-treated with NADP metabolite co-treated with Enzymes and Coenzymes] results in increased lipid oxidation] (PMID 106178)
- Uranyl Nitrate inhibits the reaction [[[Flavin Mononucleotide co-treated with Sodium Chloride co-treated with Edetic Acid co-treated with ammonium ferrous sulfate co-treated with NADP metabolite co-treated with Enzymes and Coenzymes] results in increased lipid oxidation] which results in increased abundance of Malondialdehyde] (PMID 106178)
